Thermodynamics of the reactions of enoyl-CoA hydratase (EC 4.2.1.17), NIST TECRDB

(3S)-3-hydroxyhexanoyl-CoA(aq) = trans-hex-2-enoyl-CoA(aq) + H2O(l)
  Stern J.R.; del Campillo A.; J. Biol. Chem.; 218 985 (1956). Method: spectrophotometry. Buffer: Tris.
  - K' 0.66, T 298.15 K, pH 7.5, rating B
(3R)-3-hydroxybutanoyl-CoA(aq) = cis-but-2-enoyl-CoA(aq) + H2O(l)
  Stern J.R.; del Campillo A.; J. Biol. Chem.; 218 985 (1956). Method: spectrophotometry. Buffer: Tris.
  - K' 0.18, T 298.15 K, pH 7.5, rating B
(3S)-3-hydroxybutanoyl-CoA(aq) = trans-but-2-enoyl-CoA(aq) + H2O(l)
  Stern J.R.; del Campillo A.; J. Biol. Chem.; 218 985 (1956). Method: spectrophotometry. Buffer: Tris.
  - K' 0.29, T 298.15 K, pH 7.5, rating C
(3S)-hydroxybutanoyl-coenzyme A(aq) = trans-but-2-enoyl-coenzyme A + H2O(l)
  00WU/FEN Method: NMR.
  - K' 0.13, T 298.15 K, pH 7.4, rating A